# Amino Acid/Auxin Permease (AAAP)
Organism: Homo sapiens
Source: TCDB, family

Members (17):
1. SLC32A1, SLC36A1, SLC36A2, SLC36A3, SLC36A4, SLC38A1, SLC38A10, SLC38A11, SLC38A2, SLC38A3, SLC38A4, SLC38A5, SLC38A6, SLC38A7, SLC38A8, SLC38A9, TMEM104